A drug

Properties:
  Formula: (C32H32O18)n

Efficacy:
  Pharmaceutic aid (tablet coating)

This drug is Cellacefate (JP18/INN/NF).
KEGG drug D01541
Also called: Cellulose acetate phthalate

Classification:
  Drugs listed in the Japanese Pharmacopoeia > Chemicals

Cross-references:
  CAS: 9004-38-0
  PubChem: 7848604
  ChEBI: 31386
  NIKKAJI: J2.508.920K
